Oncogenic signaling pathways regulated by NO and PP2A
Nitric oxide and protein phosphatase 2A provide novel therapeutic opportunities in ER-negative breast cancer. Christopher H. Switzer, et al. Trends Pharmacol Sci. ;32(11):644-651. PMC3380363, F1

Oncogenic signaling pathways regulated by NO and PP2A. NO activates numerous signaling pathways associated with cancer cell proliferation, survival, chemoresistance and migration. Some of the molecular and pathway targets of NO signaling include sGC, HIF-1α, Src, PI3K/Akt, EGFR, Ras, c-Myc and ERK-1/2. Furthermore, NO activates oncogenic pathways by redundant mechanisms; for example, ERK-1/2 is activated from either Ras signaling or sGC activation and PI3K/Akt signaling is activated by either EGFR or Src kinases. These redundant mechanisms indicate that single agent therapies could fail to limit oncogenic NO signaling. The tumor suppressor PP2A is the endogenous negative regulator of many NO-activated signaling pathways. We propose that pharmacological activation of PP2A could represent an effective strategy to limit the myriad of pro-tumor NO effects.

Automatic matches of the figure's words to Homo sapiens gene names (unchecked): EGFR, SRC, CTNNB1
